2-Methylfluoranthene
KEGG compound C19454

[Properties]
* Formula: C17H12
* Exact mass: 216.0939
* Mol weight: 216.2772

[Cross-references]
* CAS: 33543-31-6
* PubChem: 124490126
* ChEBI: 82490
